Pathway figure: Reovirus σ3 Protein Limits Interferon Expression and Cell Death Induction
Paper: Reovirus σ3 Protein Limits Interferon Expression and Cell Death Induction. Katherine E. Roebke, et al. J Virol. 2020 Nov;94(22):e01485-20. PMC7592210, F10
Candidate Homo sapiens genes, from OCR of the figure and alias matching: RIGI, DHX58, IFIH1, NFKB1, RELA, RELB, REL, NFKB2, IRF3, IFNA1, IFNAR1, IFNAR2, JAK1, JAK2, JAK3, TYK2, RIPK3, MPRIP

Caption: Model depicting the roles of μ1 and σ3 in limiting necroptosis. Pathway of reovirus-induced necroptosis illustrating that in addition to the previously identified role of μ1 in limiting viral replication, σ3 plays an inhibitory role in IFN production and IFN signaling by limiting detection or signaling from RIG-I-like receptors (RLRs) to produce IFN. Therefore, both viral outer capsid proteins negatively regulate the induction of cell death.
